Reaction: ITP (MNXM1103428) + 4 H(+) (MNXM1) + (2R)-3-phosphoglycerate (MNXM727604) = IDP (MNXM1104559) + Glyceric acid 1,3-biphosphate (MNXM1364465)
Mass and charge balanced.
Compounds:
- ITP (MNXM1103428; chebi:61402), C10H11N4O14P3, charge -4, SMILES O=C1NC=NC2=C1N=CN2[C@@H]1O[C@H](COP(=O)([O-])OP(=O)([O-])OP(=O)([O-])[O-])[C@@H](O)[C@H]1O
- H(+) (MNXM1; mnx:PROTON), H, charge 1, SMILES [H+]
- (2R)-3-phosphoglycerate (MNXM727604; chebi:58272), C3H4O7P, charge -3, SMILES O=C([O-])[C@H](O)COP(=O)([O-])[O-]
- IDP (MNXM1104559; chebi:58280), C10H11N4O11P2, charge -3, SMILES O=C1NC=NC2=C1N=CN2[C@@H]1O[C@H](COP(=O)([O-])OP(=O)([O-])[O-])[C@@H](O)[C@H]1O
- Glyceric acid 1,3-biphosphate (MNXM1364465; chebi:89363), C3H8O10P2, charge 0, SMILES O=C(OP(=O)(O)O)C(O)COP(=O)(O)O

The same reaction in each source database:
- SABIO-RK: Glycerate 3-phosphate + ITP = Glycerate 1,3-bisphosphate + IDP

Names: phosphoglycerate kinase (GTP); phosphoglycerate kinase
EC numbers: 2.7.2.10 (phosphoglycerate kinase (GTP)); 2.7.2.3 (phosphoglycerate kinase)
Source identifiers: SABIO-RK 7316
MetaNetX MNXR191817
